# Gamma-secretase complex (APH1B, PSEN1, PSENEN, NCSTN)

Organism: Homo sapiens
Source: CORUM
Purification: coimmunoprecipitation
Reference: PMID 15286082

A multimeric gamma-secretase complex that contains the presenilin-1 or presenilin-2 and the membrane glycoprotein nicastrin processes a number of type I transmembrane proteins such as the beta-amyloid precursor protein and the cell surface receptor notch-1. Three variants of APH1 (APH1A short, APH1A long and APH1B) as well as two presenillin variants (PSEN1 and PSEN2) allow the formation of six different gamma-secretase complexes.

Subunits (4):
- NCSTN (nicastrin): Nicastrin
- PSEN1 (presenilin 1): Presenilin-1
- APH1B (aph-1B gamma-secretase subunit): Gamma-secretase subunit APH-1B
- PSENEN (presenilin enhancer, gamma-secretase subunit): Gamma-secretase subunit PEN-2

Functions: Golgi apparatus; plasma membrane; Notch signaling pathway; protein processing; signaling; regulation of DNA-binding transcription factor activity
